Seq2Hybrid predicts JBIR-39 BGC
Interpretable adenylation domain specificity prediction using protein language models. Abhinav K. Adduri, et al. bioRxiv. 2025 Jan 18;NA(NA). PMC11761653, F18

a) The predicted biosynthetic pathway for JBIR-39. JbiE contains PKS-specific domains and is likely responsible for the attachment of the fatty acid tail at the N-terminus. Although the predicted biosynthetic pathway does not explain the C-methylation of the terminal Serine or the extra Thioesterase domain, identifying this BGC showcases the potential of MASPR for genome mining. b) Paired mass spectrometry data for this molecule was obtained from Streptomyces violascens NRRL B-2700. c) Annotated mass fragments providing evidence that this molecule, or an isomer, is present in the biological sample
